2-O-(beta-D-Mannosyl-(1->2)-beta-D-mannosyl)-bis(myo-inositol) 1,3'-phosphate
KEGG compound C22089
Also called: 2-(O-beta-D-Mannosyl-1,2-O-beta-D-mannosyl)-di-myo-inositol-1,3'-phosphate; MMDIP

## Properties
- Formula: C24H43O24P
- Exact mass: 746.1882
- Mol weight: 746.56

## Reactions
- 2 GDP-mannose + Bis(myo-inositol) 1,3'-phosphate <=> 2 GDP + 2-O-(beta-D-Mannosyl-(1->2)-beta-D-mannosyl)-bis(myo-inositol) 1,3'-phosphate (R12338, EC 2.4.1.361)
- GDP-mannose + 2-O-(beta-D-Mannosyl)-bis(myo-inositol) 1,3'-phosphate <=> GDP + 2-O-(beta-D-Mannosyl-(1->2)-beta-D-mannosyl)-bis(myo-inositol) 1,3'-phosphate (R12340, EC 2.4.1.361)

## Cross-references
- PubChem: 384585147
